# RFWD2 (COP1 E3 ubiquitin ligase)

Organism: Homo sapiens
Source: UbiBrowser, known E3 ligase substrates

E3 family: DWD

Substrates (1):
- CDKN1B (cyclin dependent kinase inhibitor 1B): PMID 26254224
